Organism: Homo sapiens

Steps:

(1) Defective GALNT3 does not transfer GalNAc to mucins
Failed reaction: it does not take place, and no products form. Normal inputs: Mucins + UDP-GalNAc
Location: Golgi lumen
Defective catalyst: GALNT3 mutants [Golgi membrane], lacking its normal polypeptide N-acetylgalactosaminyltransferase activity (EC 2.4.1.41)
The family of UDP GalNAc:polypeptide N acetylgalactosaminyltransferases (GalNAc transferases, GALNTs) carry out the addition of N acetylgalactosamine (GalNAc) on serine, threonine or possibly tyrosine residues on a wide variety of proteins, most commonly associated with mucins. This is the initial reaction in the biosynthesis of GalNAc-type O linked oligosaccharides (Wandall et al. 1997). This reaction takes place in the Golgi apparatus (Rottger et al. 1998). There are 20 known members of the GALNT family, 15 of which have been characterised and 5 candidate members which are thought to belong to this family based on sequence similarity (Bennett et al. 2012). The GALNT-family is classified as belonging to CAZy family GT27. Defects in one of the GALNT family genes, GALNT3 (MIM:601756), can cause familial hyperphosphatemic tumoral calcinosis (HFTC; MIM:211900). HFTC is a rare autosomal recessive severe metabolic disorder characterised by the progressive deposition of calcium phosphate crystals in the skin, soft tissues and sometimes bone (Chefetz et al. 2005). The biochemical observation is hyperphosphatemia, caused by increased renal absorption of phosphate (Chefetz et al. 2005, Ichikawa et al. 2005). Some patients manifest recurrent, transient, painful swellings of the long bones with radiological evidence of periosteal reaction and cortical hyperostosis (Frishberg et al. 2005). Mutations in GALNT3 causing HFTC include more than 25 mutations (Ghafouri-Fard et al. 2015).
Where:
  Mucins = any of MUC1(24-1255), MUC2, MUC3A, MUC3B(?-901), MUC4(29-4687), MUC5AC, MUC5B(26-5703), MUC6(23-2439), MUC7, MUC12, MUC13, MUC15, MUC16, MUC17, MUC19(?-6254), MUC20, MUC21, MUCL1
  UDP-GalNAc = UDP-N-acetyl-D-galactosamine(2-)
  GALNT3 mutants = any of GALNT3 C574G, GALNT3 Q592*, GALNT3 R162*, GALNT3 T272K
References, PMID: 9295285, 12464682, 15687324, 15599692, 22183981, 25153226, 16151858

Participating genes (19): GALNT3, MUC1, MUC12, MUC13, MUC15, MUC16, MUC17, MUC19, MUC2, MUC20, MUC21, MUC3A, MUC3B, MUC4, MUC5AC, MUC5B, MUC6, MUC7, MUCL1

These steps make up the pathway: Defective GALNT3 causes HFTC
Reactome R-HSA-5083625

Parent pathway: Diseases associated with O-glycosylation of proteins

The family of UDP GalNAc:polypeptide N acetylgalactosaminyltransferases (GalNAc transferases, GALNTs) carry out the addition of N acetylgalactosamine (GalNAc) on serine, threonine or possibly tyrosine residues on a wide variety of proteins, most commonly associated with mucins. This is the initial reaction in the biosynthesis of GalNAc-type O linked oligosaccharides (Wandall et al. 1997). This reaction takes place in the Golgi apparatus (Rottger et al. 1998). There are 20 known members of the GALNT family, 15 of which have been characterised and 5 candidate members which are thought to belong to this family based on sequence similarity (Bennett et al. 2012). The GALNT-family is classified as belonging to CAZy family GT27. Defects in one of the GALNT family genes, GALNT3 (MIM:601756), can cause familial hyperphosphatemic tumoral calcinosis (HFTC; MIM:211900). HFTC is a rare autosomal recessive severe metabolic disorder characterised by the progressive deposition of calcium phosphate crystals in the skin, soft tissues and sometimes bone (Chefetz et al. 2005). The biochemical observation is hyperphosphatemia, caused by increased renal absorption of phosphate (Chefetz et al. 2005, Ichikawa et al. 2005). Some patients manifest recurrent, transient, painful swellings of the long bones with radiological evidence of periosteal reaction and cortical hyperostosis (Frishberg et al. 2005).
References, PMID: 9295285, 15687324, 15599692, 22183981, 9394011, 16151858